Chro (Chromator) (part 1 of 2)
Drosophila melanogaster, DroID transcription factor to gene interactions

Targets from modENCODE-24-JAN-11 (7579):
Serinc Exo84 CG2225 FBgn0260441 Jon25Biii Gorab Sas-6 CG33791 CG31710 alien CG7246 Tango11 7B2 CG9004 CG8135 NKAIN CG3408 Doa bnl Naxe egg CG8834 mei-217 CG3902 mRpS16
Lint-O sunn Ubqn CG16974 Vps33B CG10734 Tim10 FBgn0037010 CG8004 CtIP CG10962 BCAS2 CG10237 px Plekhm1 CoRest Syx18 Prosalpha2 r-l Srp54 Nrd1 CR31958 baz CG33096 CG32432
Orc4 SWIP CG9003 CG7724 CG16888 Art3 Mcm2 FBgn0262735 tw Ing5 CG6937 LanA nSMase CG14712 Pgant5 Pax CG2247 CG12010 CG12766 CG5292 Targ2 Hsp70Ab Vha36-1 Adk3 mRpL48
Oscillin CG11436 vis CG17681 CG33986 FBgn0036125 Desat1 CG10863 CG18787 Pli Septin4 l(2)k09913 Polr2G CG4497 MCTS1 CG9467 CG1317 CG3226 CG8321 Ref1 CG5056 Sur-8 CG3862 Mthfs Pex11ab
Keap1 CG32428 Scgalpha mEFTs CenB1A CG31142 eIF2Bdelta Cdk1 CG42353 Bin1 Gfat2 Pp1alpha-96A CG16787 CG7164 su(w[a]) CG8838 CG12723 Ddx56 Pvf1 Trf scrib CG17768 Tango2 Ctr9 CG5902
Dsp1 S6KL Ctl1 ATPsynG CG30394 CG7789 nonC CG43394 CG9399 Got2 Duba Phf7 arg Prp31 FBgn0026370 pasha l(2)gl CG13887 mop CG7611 CG7791 CG7914 Nnk CG8089 CG14778
CG2124 CG15602 CG12121 Btk CG11786 CG12020 Cap-D2 CG8204 CG15784 dsd Pka-C1 BigH1 Reph Cbs CG33647 fidipidine Jwa sbr CG5342 CG4537 Nsun2 CG1927 Cog3 ValRS CG33502
CG13284 l(1)G0020 GAPsec CG31365 Meltrin Amph Sp7 PGRP-LD CG2162 mfrn Brd8 CG30022 mAcon1 CtsK2 CG32767 dlg1 Spt5 Plc21C PAN3 Tti1 CtsK1 scny CG17636 CG8468 Prtl99C
Pur-alpha TwdlG mxt Aps Esyt2 oxt Ars2 TfIIEbeta Dh44 CG34310 COX6B CG5250 pcm tamo CCT3 mRpS10 Uros1 Apc CG42327 Nup107 Nt5a CG30460 CG8042 CG17266 HtrA2
FBgn0019886 GCC88 wac frtz CG15537 Ing3 CG9663 RpS3 hfp kappaB-Ras CG7997 mRpS9 betaTub85D CG32278 CG30487 Prx6b Ocrl CG5597 CG15332 mfas SpdS sPLA2 CG9084 ND-B8 CG33144
l(3)72Dn CG30403 CG16953 Klp68D CG33017 Ice2 Acox57D-p Grx3 Ugt307A1 APP-BP1 Cap-D3 Rich Sc2 Hmgcr CG6785 Khc-73 CG17648 Trpm Ttc1 santa-maria CG34213 COX4 Septin2 RpS11 Alr
CG8927 CG13603 CG43367 AhcyL1 CG15528 Jarid2 Sec16 CG3149 CG31493 CG8578 CG5126 CG18809 CG10366 CG10444 CG18605 MED27 SdhC CG30059 CG31673 CG2217 CG2875 CG1463 CG42238 Stoml2 CG17919
fipi CG33257 pea FBgn0031912 yem CG3038 Ripalpha EndoGI l(2)k14505 CR40282 CG30184 CG4324 Dd ec ND-20 Cdk5alpha dl daw His3.3B moon Arp1 Ugt316A1 AP-1mu Pgant35A CG10418
kraken CG11168 CG6923 ken Zasp66 CG17754 CG6638 SCaMC gek FBgn0035002 ben pelo rhi CG9406 CG31960 Spps CG1440 CG1907 Lrp4 CG4593 FBgn0003887 arr syd Xpc Acer
l(3)psg2 dlt CG5068 mldr dx Rbp9 SMSr Ptip TAF1C-like GstT2 yellow-d Syx5 su(r) Rae1 CG6299 CG32344 Pex3 Coop CG17806 EndoA Gp150 sqh Ncoa6 FBgn0011241 CG42363
Alg1 PolZ2 Elp1 Arpc2 Cypl Fitm CG8132 Panx CG3700 Cwc25 ATPsynC CG42558 vih CG4666 endos FBgn0033466 geminin CG9705 CG9281 FBgn0010812 Pmvk Mat1 CG18622 Drsl5 esc
CG8419 gammaSnap1 fzr Task7 CG12942 CG30172 CG8301 CG2611 mRpS33 Rab26 CG6293 CG42554 CG5500 Fur1 CG11563 Fibp Orc3 disp Rift zf30C gro CG9550 RtGEF Rsph9 porin
CG8067 mus312 mys CG15814 CG11248 IntS14 Pebp1 CG3939 CycH twy CG17819 CBP Sry-delta Snx27 CG42304 CG17221 CG4953 MME1 hay CG9135 Mys45A CG8671 CG5934 CG18858 Arl4
Klc CG8202 CG31915 Cyp4ae1 CG13144 CG31875 tipE by Uggt pico Obp49a tsh Crag babo CG11722 Bdbt CG8460 CG4119 Prosbeta1 Smox CG10474 Pcyt1 CG11857 Sh3beta CG11474
unk Polr3C Arts CG32650 CG33468 Nthl1 Mnat9 D2hgdh CG2852 hrm MED14 Sik3 Hus1-like CG1416 CG16749 drosha RpS8 APC4 CG8818 NijA CG9855 Vap33 Fnta shv IntS4
PTPMT1 mms4 Syx17 CG10958 dUTPase PPP1R15 CR14117 RpL11 MESK4 CG44325 CG15880 mus81 Mybbp1A AP-1-2beta mthl7 Sirt4 CG31109 CG6843 CG12341 CG2681 TfIIEalpha ND-B14.5A Dhrs4 CG32554 CG5885
CG31111 Uvrag CG32536 CG11710 gzl CR15345 Tbcc Rpn1 CG5618 CG11777 Hacl CG12986 CG10979 ScpX cn FipoQ CG8677 vlc mal loqs CG5446 Gapdh1 FBgn0033342 Rpt5 CG7655
CG12920 Sf3a2 fray CG12177 Dysb PAN2 Cyp12c1 CG42271 fsd CG34345 PNUTS Tsp26A CG42232 ath CG34214 CG4338 Hs6st CG12107 l(2)37Cd Pfas Sbds ZIPIC ph-p opm Gmd
CG10621 CG11674 CG1602 CG33158 CG7386 sofe Fmo-1 CG5543 cort AsnRS RabX4 Hsc70-4 dpr14 cype c12.1 Kal1 CG30122 DCTN1-p150 NdufA3 lok CG31473 CG31321 CG17193 Tfb4 CG7488
Cep290 Rtc1 CG15708 mbc Cdc6 mthl14 CG4849 CG4707 Mps1 CG13970 awd CG11122 CG33332 Nmdmc CG5104 ppk12 CG5895 CG1236 NFAT CG8861 Srp14 CG2126 tomb CG5359 FBgn0025683
ND-B14.5B Mrm2 Syx8 CG4476 CG15312 CG15544 Tsp66E FBgn0260388 Slh S1P Cnot4 Oseg5 Dbp45A CG4360 Kebab CG14693 Pp2C1 Prp8 Unc-76 CG13912 CG11125 Sin1 CG1632 NimB5 Chd3
CG8635 eIF1 lectin-24Db CG32857 CG32281 CG10026 Rca1 CG16890 Rcd1 CG10616 capu CG14440 udt CG11247 Cdc27 CG32638 CG15717 CG7685 SrpRalpha bumpel topi Dph2 Wnk apt CG15390
kud FBgn0035987 sima nxf4 Hmbs tweek CG8176 Dbp21E2 CDase Ssl2 Axud1 Npc2e CG15517 RpL28 Bap170 CG13511 CG15628 Vml RpL34a CG8249 mod vig2 Rpt2 Fem-1 Jasper
CG31347 CG15014 CG3609 CG14764 CG7785 CG1532 yata SH3PX1 lqfR Ace FucTB l(3)L1231 Gr47b del CG14220 CG32163 CG14230 Pop4 Polr3E rdx LanB1 Taldo CenG1A Exo70 eIF3b
PolH CG31650 CG10853 ste24b Spindly Gnf1 MED15 Rbsn-5 ND-75 Kdm2 CG6276 CG1161 CG14711 AlkB CG1354 robl CG18278 CG10165 CG10628 Fit1 CG17233 FBgn0015324 CG5290 CG30389 Tgs1
CG12728 Zaf1 Usp5 pll CG12896 Nipped-A Sec61alpha Fen1 CG8414 mtsh ScsbetaA sp3 CG13566 mkg-p mei-9 CG11970 CG10565 CG11790 CG3071 prd1 Sqor CG2889 smash CG31230 Tina-1
icln Cip4 Gbeta76C Nup43 dmGlut Adss CG13501 CG34313 Cerk lin CG34043 CG34029 Sod2 CG34347 mnb ssp3 CG7024 CCT6 Phae1 Bub3 RfC38 CG7492 Nse1 Uev1A NitFhit
CG8929 betaGlu Gyc76C Vha16-5 CG12795 CG14787 par-6 Pph13 CG13667 Inx3 CG11300 CG15643 CG4820 CG17219 Idh CG8613 deltaCOP RpL7 RpL37-1 Polr3D exd Pcif1 CG4752 CG1764 HUWE1
pho Lcp2 CG7044 CG32117 mRpL47 Ahcy Boot ome dgt4 CG6980 woc CG34250 tkv CG6805 pic CG15375 CG13126 CalpB CG7029 CG31998 side-VII CG8668 eIF5B CG31224 lobo
CG32939 Oda ohgt CG17816 CG42557 CG11679 CG1271 CG7183 eIF4E3 FBgn0265988 CG31759 CG1622 ldbr CG5746 dgo da Sou Prx3 Vps29 Sbf CG31937 bigmax CG6195 ClpP msd5
GatB CG15674 CG33552 Dg EloC armi CG40006 beta4GalNAcTB CG2765 CG16986 CG6083 BBS8 CG4198 Pino CG4619 Os-C scpr-C Pdss2 Trf4-1 CG7110 tum RhoBTB twin CG3594 mim
Mt2 mib1 GstZ1 CG6569 CG14414 Hacd2 bchs Lkb1 RNF220 Pex2 mge CG8531 Cyfip Fkbp12 Tig retm CG13204 ix CG15822 Nop17l CG11141 aPKC N Cap-G CG11696
crn Rab18 CG7326 Ubr1 CG42260 ND-B17.2 Ire1 Spt7 CG31516 CG2444 eIF5 CG10516 CG5080 CG6999 CG15912 CG1314 Cyt-b5 Tps1 coil ThrRS raskol akirin tmod TORIP ND-13B
CG30344 Cbp80 CG4332 CG33722 Dtwd2 Rim2 CG7985 lncRNA:CR30055 Cpsf6 CG14339 Rrp4 CG3815 CG11593 CG14252 CG14200 CG13001 Polr1A Pgm2a CG17801 Socs36E PIG-U Med CG30091 Nost CG18870
Taf6 IKKepsilon Grip128 Snx3 CG14882 CG1360 MEP-1 Caper MagR CG7943 CtsF Vps2 l(2)k01209 rept eIF2A CG10973 Cby DMAP1 TAF1B CSN3 Rfx FBgn0038421 frc tud CG30289
Tsf3 MED17 c(2)M CG17660 PIG-X Atg4a CG1737 CG6428 cGlr2 Pfdn2 EMC7 XNP EMC8-9 FBgn0010575 CG34183 CG5013 CG10803 Gcn2 Hsdl2 PGS1 CG17110 CG10561 DNAlig4 CG13373 sei
aurA lace Pex16 GatC Nct ImpL2 Smyd5 ND-B18 dpr6 Lsm10 pirk JhI-21 kra CG11723 CG17734 nAChRbeta3 lectin-22C EMC3 Gpat4 CG14995 FBgn0038052 Las Tim17b1 iPLA2-VIA CG6013
egl Rtf1 Chrac-16 CG31249 CstF64 CG43155 CG15073 CG5554 CG3165 brat kat80 Marcal1 Fkbp59 sick peg Psf1 Sf3b1 eIF3i bisc CG10445 Arp8 FBgn0266421 CG6470 CG18094 Nadk1a
CG4592 mRpL49 Mcad CG11843 Crg-1 CG32112 Hpr1 Mitofilin ChLD3 eIF2Balpha Map60 CG15701 CG34200 Nrx-1 CG42374 5PtaseI Ubc10 IFT57 asrij ETH Caf1-180 Eip74EF CG34288 Rab10 CG14383
Alg9 CG11980 Lon CG33155 Diedel Sec13 SIDL Vps36 Pop2 Cadps CG33339 Atg1 pths Rpn2 CG13920 CG8858 e(r) Fam92 Lsm11 CG5381 Irk3 CG14130 Prosbeta3 Tbca se
CG33919 GPHR CG14054 rdgBbeta Trs31 puml CG6441 CG10859 CkIIalpha-i1 CG5335 CG14036 Den1 CG17776 Ctr1A Atg8a Alg10 dnt piwi CG33557 Ndc1 Atf3 Gnpnat Prp18 Ns2 Cp19
bsd Pms2 AspRS CG14507 CG34126 Urm1 Uxs spict Psi Pkn Spn28Db Arp2 CG1983 Tap42 SmD1 HP1c Patsas l(2)dtl comt Cln7 CG15536 Bruce CG7872 Dus3 CG31370
me31B Arv1 FBgn0022772 cana RagC-D GCS2beta NtR CTCF tacc CG11052 CG9427 Tsp2A Rel CG32104 nclb CG32102 yps galla-2 CG30016 klar CG31388 Drsl6 CG17028 Cyp6a20 CG6966
Diap2 CG11617 CG9030 Sec10 Cep135 Scm CD98hc CG7556 Cog6 Paics shg Lst Akr1B wol CG3386 Uch CG7668 CG5989 CG32264 lmgA FBgn0035707 Dap160 Pkc98E CG31460 POSH
Smug corto CG4570 CG15530 CG31717 form3 CG4294 rnh1 CG10195 Cyp6a22 RpL13 angel CG34208 S cold CG3632 CG18853 CG5114 zfh1 CG13919 jagn wal nero bbc l(1)10Bb
Cyp6g1 SLIRP2 Fatp1 Pten RalGPS CG18343 Noc3 fabp ZAP3 mRpS30 CG5665 pnut Chchd3 CG9795 CG7135 CG9328 Gp210 asp CG1628 CG30187 CG10600 Gli dco Zmynd8 CG18428
HIPP1 DCAF12 FBgn0032915 msl-3 CG5541 CG4362 schlank gem CG4186 BORCS6 Nup62 SmB achi Cht11 MED31 snf CG14109 CG10139 Polr3B CG3434 Art8 Sply mRpL37 Art7 CG5274
mav CG5515 Su(var)3-7 Fs(2)Ket CG9953 Mppe CG9062 Nulp1 Neos CG30484 Hmg-2 Syt12 CG5245 CaMKI snRNP-U1-C mRpL22 CG42340 Acox57D-d Dlip1 CG12320 Rab35 CG34376 mthl1 Sema2a CG4646
SNRPG FBgn0016700 betaggt-I Fer2LCH FBgn0262511 Jupiter EMRE mei-218 CG10638 Rab7 Ttc19 CG9391 Vps35 CG18586 CG14780 CG31510 Hrs Polr2H Gcn5 ATP7 CR16735 Non3 ssp Grp170 KdelR
Lamp1 CG10904 tex cav Dhc64C CG12343 pr Ssb-c31a ND-MWFE Proc-R crol CG15715 Fmr1 CycA Ip259 Calr TfIIFalpha CG14183 CG14610 GstS1 CG33695 CG6695 l(3)neo43 l(2)03659 FBgn0261606
Cpr60D CG33493 jet CG6443 CSN4 Jhbp16 Frl Oli CG2201 RpS15Aa CG17207 Gs1l CG31636 RabX1 FBgn0005630 mRpS18A Vps13D TSG101 Syx13 CG9674 CG9213 Fer1HCH CG10581 Droj2 scaf
Nuak Nca CG11590 CG9175 Pgant4 Traf6 CG3402 twe mRpL33 Mccc1 DNAlig1 Glos Chrac-14 CG10417 QC pygo PolE2 Ir68b Nacalpha SF2 cmb CG15916 l(3)04053 CG17261 Ero1L
CG15879 ppk28 CG1792 RhoGAP1A SmF Atx2 Lsm12a CG6791 Pdh sqd mia Hyls1 gw 140up CG3631 CG13124 CG5276 MED7 WDR79 qkr58E-2 mrn Mob4 emei CG14710 eIF3e
Sln CG14052 CG15641 eIF4E1 IPIP Rpp14a Pex6 TyrRS CG11815 Usp47 Atg13 CG3603 Syx7 CG14408 Mesh1 CG13117 Trp1 CG3777 CG4942 Hel25E Ccs yellow-f2 CG1265 RabX5 GstO3
CG17361 CG3223 Prosalpha7 TBC1D16 kipf CG31274 CG15306 Pex5 CG33095 grnd BBS1 ssx RpS25 Mapmodulin kibra put Remo Syx1A Tbcd Bet1 CG33469 Snr1 rg GNBP3 CG5708
CG13386 tna Wdfy2 CG4287 rtet RnrL Cdk9 CG17977 CG11275 CG10508 Srp68 CG8891 CG6345 mRpS24 Nadk2 swa CG15120 CG17470 Spn88Ea par-1 CG14022 ATPsyngamma ppk29 Spf45 CG5611
CG32091 CG5715 RpL36A Hnf4 CG3104 CG2701 Schip1 mRpL27 nes Mtpbeta ey CG9147 msps Argk2 Eb1 CG4133 CG15012 CG12374 ens CG11180 wts CG32706 CG31542 brv3 hpo
Spn77Bb CG18659 Rrp1 FASN1 CG34015 CG3511 Usp10 CG8248 CG4230 CG2712 CG42395 Pdha alpha4GT1 tsg PolG1 garz CG10177 bbx CG6204 CG10737 abo myo sav CG31360 Non1
CG9123 CG32817 tun CG13924 CG12825 CG15818 Arp10 CG31549 Ppat-Dpck rho-6 Tpi obst-I CG14647 Scgbeta Hsp27 Atg9 CG6051 app Ype hng2 CG34355 Cnep1r2 HmgD asf1 CG17230
CG3036 CG4278 Vps24 sina CG8441 Nubp2 GABPI Act42A CG5928 mbt CG7130 CG9609 Ent2 CG32795 CG7860 FBgn0015541 FBgn0002607 CG15160 CG11858 Coq5 Hou Idh3a CG42748 Nup154 Yip1d1
CG40045 Cyp4d14 RN-tre Brms1 Hsp110 CG13081 kz CG10466 lqf Pbp45 CG8545 CG2116 PICK1 CG6927 PNPase CkIIalpha-i3 CG12182 beag CG13075 Cdc5 PRL-1 CG32573 Snm1 CG8252 sip1
CG30161 DIP1 CG5800 Tsp3A Or67b Lsp2 bun CG30053 Sec3 CG7382 ova Cog4 TBC1D23 sds22 CG42594 CG14613 ana2 Sirt2 BicD Mvl Rs1 Mcm5 CG5567 bocks CtsB
r2d2 FBgn0051713 D1 Rgk3 CG13088 CG10948 Prosbeta2 PIG-G Arpc3B mRpL32 CG10214 ZnT49B CG5355 HBS1 Iml1 CG42239 kto CG34132 shep spag ArgRS mtrm SkpB FER CG43066
CG13609 shi CG10151 CG11555 Sbp2 C3G AANATL4 hdm CG4995 yip2 Polr3I Apl ATPsynbetaL CG2993 CG8520 AIMP1 Tret1-1 COX5A Papst2 CG5877 CG10959 dgrn shrb CG7544 PolA2
Tsp42Ef Etl1 RpS9 AdamTS-B CG12171 CG31917 CG5435 CG14488 CG11241 CG14543 ci Fancm GEFmeso goe tok Fbxo42 ZC3H3 CG7798 yrt CG17991 CG17147 CG15812 Obp93a CG5131 CG34039
Qsox1 Lamtor5 Sfp84E bam Ltn1 bowl Pex14 Dys uzip Blos1 Vps39 RpS24 CG8475 UbcE2M muskelin CG13390 ND-51 CG1418 CG13625 Gdh Cyp311a1 Rga Mkp smid Atac1
kay RpS23 PCB Osbp Mef2 CG7824 CG31807 CG11123 Nbr Tcs5 GCC185 CG12155 Trf2 FBgn0041203 CG14635 ORMDL CG7376 CG14275 Ost48 ced-6 osy CG9150 CG31550 CG5854 CG12012
PIG-N Rab6 CG7810 mrj CG4025 CG12868 Kpc2 CG11378 Rfk eIF3j DCTN5-p25 Mvb12 Hk mub plu CG4101 gammaTub37C Arpc1 gfzf Caf1-55 raw Fhos CG4686 Tdg Gr59a
CG7208 Df31 CG3565 mRpL24 Slik PSMG1 mio CRAT CG9386 ppl Gr97a l(3)87Df CG1074 Eno Mst36Fa Paris Rcd2 RpS15Ab CG6454 CG3817 CG8379 CG6813 FBgn0036546 CG34130 Hrb27C
CG10802 CG13151 E(z) gwl Grip71 Noa36 stai CG15625 loj CG34199 tau CG9515 l(2)k05819 Ns1 CG12811 CG8490 ArfGAP3 Sugb DnaJ-1 Ts Taf5 CG4882 CG8191 CG4627 Phb2
Usp2 CG16935 asRNA:CR17025 Vsp37A CG11686 CG8675 SP2353 Zip48C Appl CG5180 CG3457 mRNA-cap CG8142 Rpp21 FBgn0038220 P32 vnc CG15025 Ufd1 CG6567 4E-T CG8841 GNBP2 JMJD6 CG7420
SPARC jumu Phax CG3630 Fancd2 Kdm5 Sik2 Aasdh CG6707 eIF3c Tsf2 rb Trxr1 Upf3 AOX3 CG15141 Spt6 spn-E Rrp40 Rad1 Pabp2 FBgn0053123 CG11695 Galphas CG17544
CG7083 GluProRS Septin1 CG7202 CG17646 aub CG12935 Sgf11 idc CSN6 CG14244 RIOK2 Nplp4 CG12522 sowah Nagk frj Clp CG6726 CG31729 Ack Sfmbt CG3748 Indy CG31381
Pink1 ric8a roh PIG-Q CLIP-190 LSm1 clos M6 pinta CycB Pgk CG13994 Spn Pih1D1 AMPdeam Sf3a1 CG14096 CG18549 Actn mi Brd7-9 CG31229 CG6788 Naa30A CG13085
CG32100 CG11475 CycC Coq3 CG2691 holn1 CG5033 Brr2 CG32856 nahoda Bap111 CG31638 CG4975 TTLL12 spidey msb1l CG5674 Hil FBgn0033465 CG42699 Ntan1 CG2931 amrt CG3097 cno
Nfs1 Smyd4-2 ENGase INPP5E CG5727 mRpL12 Pp1-87B Vps11 Arpc5 Zir CG1663 mRpS11 CG13658 sub if CG5504 CG5199 Hr83 CG8788 Acf CG1371 Ctu1 CG10338 CG9801 Phae2
CG12951 ebd2 ksr CG5793 CG2767 CG32152 sfl CG10055 Rsf1 Mur11Da Rrp47 twit Invadolysin ear CG15824 CG15098 CNPYb Smyd4-1 CG9919 SuUR Vago CG14646 Tao kcc Tfb1
Srp19 kst dpr18 CG14881 Gnptab ND-42 Glo1 g ver ATPsynD Snrk Hez Mettl4 LManII yellow-e3 CG10265 Best2 RpL36 lic CG7772 Myb how kis Rab3-GAP CG42259
Lsd-1 CG16756 Tab2 CG15107 MED30 CG1598 Snoo CG8051 CG14322 hppy ND-23 CG4927 CG6701 CG11456 Pfdn1 fz2 CG6340 Mtap CG7289 Ranbp16 Polr2E VhaSFD Rop Ube3a CG32095
ND-ASHI CG34159 park CG3618 stmA Cdc23 ref(2)P CG10512 defl eEF1alpha2 mGluR CG7747 RpS19b CG32599 Sox14 lawc Rab11 chk Stat92E AP-1sigma wus CG33932 p47 Mlc-c Naa15-16
CG9426 Tango5 Setd3 Tep2 CG11291 bonsai tHMG1 trc Pex13 fus lectin-37Da Arms Lerp Whamy Cyp6t1 eRF1 gbb Sas-4 Cpr51A CG11226 crok shtd east CG17803 CG10462
CG17385 CG30291 St2 Adi1 cal1 gudu CG5916 Itpr sli CG12093 morgue CG14269 Kap3 IntS9 CG12237 U2A gd aurB EDTP CG16700 Ogg1 CG4036 Pex1 casp CG8389
Pgls Megf8 RpS17 didum Pp2A-29B ncm CG4622 Cse1 Gart CG42361 dock mRpL18 CG9098 CG32243 Hsp67Bc mRpL28 rogdi Sec5 MED4 CG10064 CG13921 Ac76E Klp64D CG10376 EndoG
CG9068 loaf PGRP-LF Cbl BubR1 COX5BL Lamtor4 Iru svr Ank Alms1a hop Vrp1 dbo CG42372 CG7601 kkv eIF4A Pex19 heph Atat nmd Pdk1 CG2906 CG5938
CG4860 Lamtor1 CG10375 CG10431 Spec2 enc CG34002 CG33774 FRG1 PIG-A CG15891 IFT43 HP4 ND-B14 E2f1 E(Pc) waw dmpd CycB3 Uba4 CG12895 Srrm1 CG30496 regucalcin RNaseZ
spas CrebB pkaap Rpn9 Dlg5 U4-U6-60K Smyd3 CG11596 CG9044 Treh Hmu ea pita CanB2 CkIIbeta CG8306 Spn31A trr CG15142 blow CG14074 CG31680 CG7737 Vps13 SecS
mura Sps1 CG10435 CG10038 RpL32 CG14043 CG15111 CG10543 Kdsr CG12824 CG17359 CG9590 CG11109 CG33474 Usp7 CG11927 spz CG14312 Aven elg1 CG5886 fit SMC3 Drice Nprl2
CG8299 Ras64B CG13369 amx CG32022 CG3078 Ctns Sin3A CG31211 Adat1 mst CG11656 Sce CG10347 CG11334 CG11983 ScsbetaG CG5861 ash2 CG34277 Tim9a Gadd45 Ssl1 CG14435 CG11426
CG32812 FBgn0026753 CG33169 Cyp305a1 CG12725 sturkopf CG10984 MrgBP Brca2 CG5721 CG1671 CG42258 mdu yellow-f HemK2 CG32109 CG10333 Ric CG10005 TrpRS Cat PDZ-GEF Elp5 CG11279 l(1)G0196
CG11309 l(1)G0320 Ir60b CG15432 CG30020 Trap1 lncRNA:CR32027 slam CG6770 fs(1)Ya CG4554 e(y)3 Strump Pgant1 CG9257 mRpL9 snz pcx CG5815 ms(3)K81 parvin CG6686 Ak2 tst CCT4
Epp CG33272 CG11756 CAP Cmpk Dr RpL13A Mi-2 Jhbp7 Egm CG17118 Rpt3 CG34458 Mco4 Spn27A ema CG10383 FBgn0260460 CG8026 Tmx3 Su(H) CG14883 CG10171 Dic1 CG2321
CG5181 Or46a CR12460 Nup93-1 Noc2 CG14411 nAChRalpha6 Mrgn1 CG9626 CycY CG15771 CG7841 Pbp49 CG15362 CG3719 Prim2 Rrp45 BckdhA CG2887 CG9500 CG18178 CG11693 Mpp6 OXA1L Drak
gb CG18081 tzn CG18635 lap CG31776 Ilp5 Mcr CG17486 CG31223 eIF4G2 CG33521 Rab9 Kdm4A CG15710 nrv1 Rad23 Trs33 CG30495 ytr p53 Try29F CG31637 por CG4194
Cyp6u1 Act5C CG31715 MTPAP CG1542 FBgn0040994 lost p38a CG10147 CG3735 CG14104 CG13084 CG5726 Ercc1 CG13295 CG14983 Taf3 Srp9 PGAP1 Cdc16 Opbp CG13252 Gel Spg7 PH4alphaEFB
CG13097 hzg Dpm1 rush row fliI Wdr81 mthl8 CG1789 Dlc90F CG8152 DEF8 alphaSnap Fsn CG4174 Ubi-p63E superdeath CG33177 Nek2 pasi1 Galphaf Agxt CG15308 Dbct CG4607
CG6833 kri GlcAT-P Arf1 TTLL4B CG17625 LManI Ets97D Vps15 Tbc1d8-9 DCP2 Nprl3 Ir31a CRIF glu CG4042 CG17140 RpL18A RpS30 CG13599 CG33964 Nup160 Acn CSN8 Mulk
Atg4b CG5966 Caf1-105 cv Vav CG17562 CG7120 CG6125 CG7231 sgl Est-Q msl-1 Glut4EF PGAP5 CG10428 CG42556 stj ocm CG11986 Anp hep TM4SF Yod1 Fmo-2 FBgn0053139
Hsc70-5 Nep7 FBgn0001974 ckn CG11444 CG15209 ttm50 STUB1 vig CG5157 FBgn0037636 CG3652 Vps45 mad2 CG17746 chb Hmr Non2 hfw EndoB CG7370 CG15484 Mnr CG1172 CG10660
Sgt Edem2 ppk6 PGRP-LE Svip TppII Smn CG10343 U2af38 MED6 CG7744 CG33172 CG1571 l(3)05822 CG5098 btn wapl Rok GstE9 Cdc2rk POLDIP2 RpL35A Vta1 Aldh TpnC73F
Zip71B Karybeta3 CG5783 GlcAT-I cup mRpL20 MnM AGBE peng Sirt1 Mitf U2af50 Vps37B CG7148 MRG15 CG31601 CG2017 TTLL4A Ugt35D1 MFS3 VhaPPA1-2 CG10413 Spn55B CG31139 CG12016
CG32365 msk CG8420 ewg RpS29 RpL23 CG4041 HPS4 Rab32 Max FBgn0041161 htl Naa35 CG3638 CG8060 IntS8 OstDelta nmdyn-D6 Ptth Grip91 AIMP3 CG11537 Tyler boi CG10353
Fdh spartin trus asRNA:CR42254 CG31431 smo CG4853 CG3301 CG2938 CG11127 Hand Ssu72 mRpL52 Afg3l2 Grx5 CG12236 FBgn0261381 ranshi Mpc1 Tak1 CIA30 AspRS-m PQBP1 CG30178 CG3358
CG4935 CG11699 Rrp42 Noc1 nom CG14958 CG13005 Taf10 Klp98A Polr2B Atg18a PIG-K GILT2 CG5846 Spt RpS5b CG32801 BEAF-32 CG12096 insv CG5149 cbc Alh Chro Lint-1
CG1575 Klp3A mtd CG3368 Surf6 Kaz Sumo CG33777 Obp99b CG15743 Npc2a CG32641 CG9586 Sfp24F vimar unc Ulp1 CG7332 CG1971 CG8777 CG15084 Start1 Tmem131 CG13671 scpr-B
CG17712 FBgn0261241 CG17264 fwd gammaSnap2 l(2)37Cb Spn42De Coq4 primo-2 CG11362 Kap-alpha3 Shark CG11841 Cp15 CG6426 mip120 CG8289 FucTC CG8778 mask Arf4 fl(2)d ERp60 cib CG7627
BRWD3 Ubc7 CG31683 ergic53 CG7829 eIF4E6 CG18536 lin-52 XRCC1 Hap40 CG13344 ALiX Aatf Arc1 CG9636 Abp1 CycE SCAP CG6951 CG12112 CG6421 EMC1 Gprk1 AANATL6 l(3)72Dp
Mdh1 RpS28a CG8870 ecd CG17959 Mkk4 EMC2B CG3793 CG9302 CG30286 l(3)76BDm RpL30 CG32485 FBgn0034496 GLaz eEF2 CG3919 CG7755 Pxt Pmm2 CG6729 CG15914 CG8607 CG17896 Ice1
Ufsp2 eIF2Bgamma Phs CG33170 GlnRS FBgn0031842 CG9902 REPTOR-BP FoxK CG15531 Lnpk spel1 CG8003 CG9205 primo-1 Set Reg-2 CG5281 CG6163 CG4884 FANCI CG10527 CG9346 Iswi sti
kuz btz COX7AL2 Su(var)2-10 jub mRpL17 CG8159 CG13775 CG17019 Bet3 Cdep tra2 CG31301 ND-PDSW CG4598 CG15642 Spp CG9166 Tom70 CG12279 lwr CG3184 CG15923 Sobp Ada1-2
CG12863 CG6425 CG30467 cer Cul1 atl CG13154 CG4957 CG2794 cg Cdc14 wge clt CG9799 kdn mRpS25 pix Adsl Rint1 CG4866 CG8507 RpL7-like Polr1D SCAR CR30409
CG32107 ocn CG5282 Cyp40 Zip102B Swt1 Srp54k CG12991 Gr66a CG4709 tow Mad1 robo1 CG3091 Vps25 pAbp NO66 COX7A CG44838 Delta CG4951 CG9356 CG33258 CG6664 mew
Epg5 Polr2L Klp10A key gig sotv chif CG14015 CG8569 Acph-1 CG8908 vsg CG10510 CG8320 CG1909 Gem2 Ykt6 JMJD7 CG8708 CG14562 Snx21 Wbp2 CG16812 CG5835 FBgn0032679
Tpr2 CG11837 REG fs(2)ltoPP43 or CG9921 CG42336 Cmtr1 Larp7 ex RpL17 CG14218 tor Hr96 link betaCOP CG32099 SAK magu Dek Fic CG17985 CG11760 CG9849 ncd
WASp Pdcd4 Smg6 Ccm3 CG32832 Prp3 Sse CG34323 Not11 CG14864 Cyp9f2 Pcl mRpL19 AP-2sigma CG42307 FBgn0034967 CG13004 alpha-Catr CG8128 PolrMT vib gpp Psa CG9410 Plap
vls CG12316 CG13018 Upf1 CG15347 CG6652 MICU1 l(2)k09022 hpRNA:CR32207 RfC4 CG7650 CG7990 CG30120 Baldspot lectin-30A CG6674 CG13484 Sec23 phr CG32313 HERC2 CG5376 CG10602 CG11779 CG8097
CG6321 udd Ibf1 CG34290 Pfdn5 CG30159 Krn CG15237 Sec24CD Hira CG6171 MED16 CG7945 scu CG12065 CG11658 jing scra GckIII wda Cc2d2a CG14545 CG16865 CG32262 Ndfip
mRpL50 CG3176 hrg Chi CCT2 14-3-3epsilon bdwf Prosalpha4 Efa6 CG3847 Madm Nmt Ubc6 CG8728 CHOp24 ND-B17 CG12491 CG11110 Cyp6a17 rasp Pcf11 FBgn0259697 CG6565 mTerf3 Polr3K
CG9164 Tcs1 CG33703 CG15042 CG15027 CG18170 CG11808 Hasp Charon mats E(bx) FBgn0031781 CG31548 Nemp CG8066 Sap130 Rep krimp mTor mRpS7 CSN1b B4 CG1703 Eps-15 RNaseX25
mthl5 NTPase Lasp CG14079 nxf2 CG7632 CG42674 CG4558 Cyp4d1 CG32267 CG12909 CG6790 polo Ipk1 sug CG17764 numb RpS4 CG31368 Cpr47Eg HDAC1 CG13078 ifc ATP6AP2 CG17141
zpg CG44836 TfIIS stl Lztr1 CG32445 HEATR2 Fntb CG18528 Prp39 Bacc CG15706 CG31687 Tmtc3 CG30503 CG6574 ZnT63C tos Syt14 RanGAP Marc mRpL16 CG11149 MED20 Dus1
CG40439 NC2alpha FBgn0259979 san Moe BtbVII CG5986 CG18476 gammaTub23C Orcokinin Kyat CG14232 Mau2 CG3032 CG14630 CG1307 CG8001 Prx6a dah robls54B su(Hw) escl CG9578 MsrA CG3909
SmD2 S2P Pdxk B52 cnn Taf2 obe CG6424 cathD Csp Arl1 CG15861 pain CG6602 lolal Mic26-27 olf186-M CG13430 GluRS-m Wdr59 CG10747 sip3 Elys NP15.6 beta-Spec
CG13138 Mlf meigo CG9886 Ibf2 CG6683 ebi CG6179 CG30195 dom aph-1 mei-41 Lrch Agpat4 CG8046 Cfp1 t CG6550 Ror Polr3H alpha-Est6 Nrt CG30349 CG34445 CG30010
Dbp73D Edc3 IntS6 Sos Use1 CG33217 Nop60B JTBR CG8173 ImpE3 CG11151 Nup37 Alg11 Rad9 CG1275 mRF1 Bug22 dia Herc4 CG14262 Acp98AB CCT5 upSET CG16863 nocte
CG4911 Naa20A Taf8 CG15118 Sap47 Trm7-32 sqz GstD11 CG12170 RasGAP1 nonA fwe CG14629 CG4730 kel Liprin-gamma Gp93 CG11999 Rilpl CG2082 AsnS Atg12 Kpc1 CG10654 Drep1
CG5555 NdufV3 Kmn1 Peritrophin-A CG7800 CG17732 CG33230 fax slpr SCOT Tmhs Nubpl SerT CG4456 CG9154 Ssadh Cchl CG31122 elm CG5850 rudhira CG5455 CG13634 wisp Atg3
Fgop2 CG13742 anox CG1738 Ced-12 CG8043 mRpL42 CG5188 Gclc Gos28 Mob3 Rtnl1 Vti1a CG2915 cerv CG11007 Dgkepsilon CG16753 Ythdf agt FBgn0263131 Nup214 Nepl8 CG31161 Klp61F
ouib CG13806 Archease CG1407 ND-ACP Mccc2 CG15343 Vha14-1 CG16926 not FBgn0029899 senju pim DCTN4-p62 AIF osp Oat Eaf6 CG8642 Sgt1 Es2 CheB93a CG5767 UQCR-C2 CG14442
CG16964 Tfb5 CG10194 Men-b RpS16 msi CG6962 Pcmt d4 GlyRS CG6028 Nnp-1 CG1902 CG6325 mRpS18B Arp3 FBgn0025806 CG9121 CG31467 NimB4 CG8679 Adck5 Rab3GAP1 FBgn0028974 modSP
Uba1 CG18249 blp Vps53 CG31041 CG7387 FBgn0032906 rod ETHR Exd2 Irk1 CG8360 bdg Not3 CG14102 IFT20 Lhr Stim Gmppb CG13560 Aduk CG33181 CG33465 lark Usp1
Flo2 CG11267 brm CG10931 CG6656 Nedd8 CG33299 spg hob CG12128 HDAC3 CG31922 PolE4 CG1113 BoYb CG6845 gdl-ORF39 Snx16 CG10669 Taf10b Cpsf73 Lsd-2 CG17249 FLASH Abcd1
CG42245 Ho Cep164 Hmt4-20 FBgn0033356 mRpL55 CG18789 ADD1 Ada2b Ube4A Oseg1 CG30466 CG33116 usp Eip63E CG8993 CG14777 bves pit CG10914 CG2006 CG31253 CG15213 Trs20 PGRP-SD
CG8617 Ate1 CG14683 CG2202 mRpL14 CG8323 CG32085 CG1105 MCPH1 Ccz1 Snup CG2310 Sodh2 moi htt stc Nap1 CG16972 CG14696 Lac Pc Eaf CG4617 CG12056 CG12105
stx L2HGDH lncRNA:CR13130 CG12947 CG5516 Scsalpha1 CG14563 Prosbeta5 Mcm10 PpD3 CG17493 Spase12 CG8366 PEK mRpS6 CG33307 mRpL43 Nup153 Edem1 CG10916 Bmcp slim Rcd-1 Cand1 CG13807
CG1486 CG15601 FBgn0037744 CG3225 VhaPPA1-1 Cpsf160 HmgZ Dlip2 FBgn0261593 UbcE2H Nmda1 CG8079 Gas41 CG11906 Inx7 CG17508 FBgn0031464 Rpi xit dgt6 CG34316 Su(z)2 FBgn0013984 Sec61beta ClC-c
CG31816 Shrm CG5937 CG8837 CheA29a eco CG15514 CG11975 CG18213 Syngr CG14314 CG4553 CG43658 CG5646 CG18259 dre4 CG3348 ksh Coq9 tho2 scramb1 apolpp Tmtc4 CG7639 CG6607
Arc2 nac CG42553 Idi Bet5 CG10555 RhoGAP5A Ubr3 CG42565 CG14570 Ccdc114 T48 Prip CG14194 MCU Mvk RPA1 CG17450 shot CG9917 CG8136 CLS Trc8 COX7AL CG32195
Hao Taf9 PPP4R2r CG14100 CG10864 Dmtn CG6712 CG12746 Su(dx) Lcp9 Dhod Dok lgs Ddrgk1 Hex-t2 CG42376 Camp CG10866 CG11811 Prosalpha6 CG11694 CG3792 eIF3f1 fzr2 spt4
ECSIT CG2698 Mtr4 yuri scramb2 COX7B Snx17 Fer3 dup MRP GCS1 CG31689 CG14286 CG34263 mRpS2 ninaG KLHL18 CG30338 Atg2 ste24a sta Setx AnxB11 CG32756 mRpL1
FBgn0038639 mael Mks1 Nrg rad50 grk FBgn0024332 CG14770 fab1 CG12024 CG7509 Rbfox1 CG10336 CG9117 CG17343 lbk Arfip fra Ubc2 SoYb mRpS28 CG12159 Br140 mam Vps8
CG12325 CG15739 Tmem18 CG3061 Gar1 Rsph4a CG6418 CG12768 RhoGEF4 Spc105R Egfr Tre1 dao Cth CG33654 Gug Spn42Dd CG10949 CG4098 CG8281 Sirt7 FBgn0003732 az2 mei-P22 Dgp-1
CG4502 CG33632 CG11828 Gdap1 CG5592 FBgn0021818 CG8319 CG3430 pins CG2685 Rnb ari-1 CG42637 RpL35 CG11357 Paip2 La Svil APC10 CG13748 l(2)37Bb CG8736 CG31886 CG13601 Akap200
Eglp4 nan Dcps MED10 CG8292 CG1640 CG17027 Cdc7 CG12104 Ucp4A FBgn0054050 Nup188 Ggamma1 CG42306 CG42671 FBgn0030294 CG9067 CG7806 Tbce Ras85D CG7702 chico RpLP0-like Gle1 CG42724
CG13192 Usp20-33 CG33792 CG14621 mip40 Mer Coq2 Ube4B CG1227 MYPT-75D SCCRO3 Oatp30B cert mus301 Dci cact Sod1 Xpac CG4806 roq CG5787 ATPsyndelta Membrin Cdk8 Pgm1
VhaM9.7-a scaf6 CG9132 CG10344 olf413 PIG-T NANS CR31054 lz CG18324 levy mRpL46 Grasp65 qua RhoGAP92B CG32301 Bap55 CG5002 eIF3m CG8401 Nhe1 MSBP Strn-Mlck CalpA CG13409
prod Golgin97 DCTN6-p27 CG18508 CG6409 Cds CG1812 Gdi Bdp1 Desat2 Trmt112 CG14313 PIG-L Arglu1 Acat1 CG42391 CG31125 MetRS-m bol Sf3b3 Rnf146 aay path CG14868 sloth2
